Pathways in cancer (SBML model, repository biomodels-net/path2models) (part 3 of 3)

Organism: Homo sapiens
Annotated as: KEGG hsa05200

Model of “Pathways in cancer” in “Homo sapiens (human)”
Original Entry
KGML comment: “Creation date: Oct 19, 2010 14:13:30 +0900 (JST)”
KGML version was: 0.71

- SKP2: symbol qual_SKP2; KEGG hsa:6502; GeneID 6502; OMIM:601436; Ensembl ENSG00000145604; UniProt Q13309 SKP2; UniProt B4DJT4 SKP2; hgnc HGNC:10901. Original Kegg Entry Description for “SKP2, FBL1, FBXL1, FLB1, MGC1366”: S-phase kinase-associated protein 2 (p45)
- CKS1B: symbol qual_CKS1B; KEGG hsa:1163; GeneID 1163; OMIM:116900; Ensembl ENSG00000173207; UniProt P61024 CKS1B; UniProt Q5T178; hgnc HGNC:19083. Original Kegg Entry Description for “CKS1B, CKS1, PNAS-16, PNAS-18, ckshs1”: CDC28 protein kinase regulatory subunit 1B
- CCNA1: symbol qual_CCNA1; KEGG hsa:8900; GeneID 8900; OMIM:604036; Ensembl ENSG00000133101; UniProt P78396 CCNA1; UniProt B7Z7E3 CCNA1; hgnc HGNC:1577. Original Kegg Entry Description for “CCNA1”: cyclin A1
- CDKN2B: symbol qual_CDKN2B; KEGG hsa:1030; GeneID 1030; OMIM:600431; Ensembl ENSG00000147883; UniProt P42772 CDKN2B; UniProt O15125 CDKN2B; hgnc HGNC:1788. Original Kegg Entry Description for “CDKN2B, CDK4I, INK4B, MTS2, P15, TP15, p15INK4b”: cyclin-dependent kinase inhibitor 2B (p15, inhibits CDK4)
- CDKN2A: symbol qual_CDKN2A; KEGG hsa:1029; GeneID 1029; OMIM:600160; Ensembl ENSG00000147889; UniProt P42771 CDKN2A; UniProt Q8N726 CDKN2A; UniProt A5X2G7 CDKN2A; UniProt G3XAG3 CDKN2A. Original Kegg Entry Description for “CDKN2A, ARF, CDK4I, CDKN2, CMM2, INK4, INK4A, MLM, MTS-1, MTS1, P14, P14ARF, P16, P16-INK4A, P16INK4, P16INK4A, P19, P19ARF, TP16”: cyclin-dependent kinase inhibitor 2A (melanoma, p16, inhibits CDK4)
- FAS: symbol qual_FAS; KEGG hsa:355; GeneID 355; OMIM:134637; Ensembl ENSG00000026103; UniProt P25445 FAS; UniProt Q5T9P3 FAS; hgnc HGNC:11920. Original Kegg Entry Description for “FAS, ALPS1A, APO-1, APT1, CD95, FAS1, FASTM, TNFRSF6”: Fas (TNF receptor superfamily, member 6)
- FADD: symbol qual_FADD; KEGG hsa:8772; GeneID 8772; OMIM:602457; Ensembl ENSG00000168040; UniProt Q13158 FADD; hgnc HGNC:3573. Original Kegg Entry Description for “FADD, MGC8528, MORT1”: Fas (TNFRSF6)-associated via death domain
- CASP8: symbol qual_CASP8; KEGG hsa:841; GeneID 841; OMIM:601763; Ensembl ENSG00000064012; UniProt Q14790 CASP8; hgnc HGNC:1509; EC 3.4.22.61. Original Kegg Entry Description for “CASP8, ALPS2B, CAP4, Casp-8, FLICE, FLJ17672, MACH, MCH5, MGC78473”: caspase 8, apoptosis-related cysteine peptidase
- BID: symbol qual_BID; KEGG hsa:637; GeneID 637; OMIM:601997; Ensembl ENSG00000015475; UniProt P55957 BID; UniProt A8ASI8; UniProt B2ZP79; hgnc HGNC:1050. Original Kegg Entry Description for “BID, FP497, MGC15319, MGC42355”: BH3 interacting domain death agonist
- Focal adhesion: symbol qual_Focal_adhesion; KEGG hsa04510; GO:0005925. Original Kegg Entry Focal adhesion - Homo sapiens (human)
- BMP: symbol qual_BMP; KEGG hsa:650; KEGG hsa:652; GeneID 650; GeneID 652; OMIM:112261; OMIM:112262; Ensembl ENSG00000125845; Ensembl ENSG00000125378. Original Kegg Entry Description for “BMP2, BDA2, BMP2A”: bone morphogenetic protein 2 Description for “BMP4, BMP2B, BMP2B1, MCOPS6, OFC11, ZYME”: bone morphogenetic protein 4
- GLI1: symbol qual_GLI1; KEGG hsa:2735; GeneID 2735; OMIM:165220; Ensembl ENSG00000111087; UniProt P08151 GLI1; UniProt B4DNF7; UniProt F5H6H8 GLI1; UniProt E9PQQ9 GLI1. Original Kegg Entry Description for “GLI1, GLI”: GLI family zinc finger 1
- HHIP: symbol qual_HHIP; KEGG hsa:64399; GeneID 64399; OMIM:606178; Ensembl ENSG00000164161; UniProt Q96QV1 HHIP; hgnc HGNC:14866. Original Kegg Entry Description for “HHIP, FLJ20992, FLJ90230, HIP”: hedgehog interacting protein
- PTCH: symbol qual_PTCH; KEGG hsa:5727; KEGG hsa:8643; GeneID 5727; GeneID 8643; OMIM:601309; OMIM:603673; Ensembl ENSG00000185920; Ensembl ENSG00000117425. Original Kegg Entry Description for “PTCH1, BCNS, FLJ26746, FLJ42602, HPE7, NBCCS, PTC, PTC1, PTCH, PTCH11”: patched 1 Description for “PTCH2, PTC2”: patched 2
- KLK3: symbol qual_KLK3; KEGG hsa:354; GeneID 354; OMIM:176820; Ensembl ENSG00000142515; UniProt P07288 KLK3; UniProt G3XAE3 KLK3; UniProt Q15096 KLK3; UniProt G3V0H4 KLK3. Original Kegg Entry Description for “KLK3, APS, KLK2A1, PSA, hK3”: kallikrein-related peptidase 3
- BIRC5: symbol qual_BIRC5; KEGG hsa:332; GeneID 332; OMIM:603352; Ensembl ENSG00000089685; UniProt O15392 BIRC5; hgnc HGNC:593. Original Kegg Entry Description for “BIRC5, API4, EPR-1”: baculoviral IAP repeat containing 5
- PTGS2: symbol qual_PTGS2; KEGG hsa:5743; GeneID 5743; OMIM:600262; Ensembl ENSG00000073756; UniProt P35354 PTGS2; hgnc HGNC:9605; EC 1.14.99.1. Original Kegg Entry Description for “PTGS2, COX-2, COX2, GRIPGHS, PGG/HS, PGHS-2, PHS-2, hCox-2”: prostaglandin-endoperoxide synthase 2 (prostaglandin G/H synthase and cyclooxygenase)
- NOS2: symbol qual_NOS2; KEGG hsa:4843; GeneID 4843; OMIM:163730; Ensembl ENSG00000007171; UniProt P35228 NOS2; hgnc HGNC:7873; EC 1.14.13.39. Original Kegg Entry Description for “NOS2, HEP-NOS, INOS, NOS, NOS2A”: nitric oxide synthase 2, inducible
- BCL2: symbol qual_BCL2; KEGG hsa:596; GeneID 596; OMIM:151430; Ensembl ENSG00000171791; UniProt P10415 BCL2; UniProt C9JHD5 BCL2; hgnc HGNC:990. Original Kegg Entry Description for “BCL2, Bcl-2, PPP1R50”: B-cell CLL/lymphoma 2
- XIAP: symbol qual_XIAP; KEGG hsa:329; KEGG hsa:330; KEGG hsa:331; GeneID 329; GeneID 330; GeneID 331; OMIM:601712; OMIM:601721. Original Kegg Entry Description for “BIRC2, API1, HIAP2, Hiap-2, MIHB, RNF48, c-IAP1, cIAP1”: baculoviral IAP repeat containing 2 Description for “BIRC3, AIP1, API2, CIAP2, HAIP1, HIAP1, MALT2, MIHC, RNF49, c-IAP2”: baculoviral IAP repeat containing 3 Description for “XIAP, API3, BIRC4, FLJ26913, IAP-3, ILP1, MIHA, XLP2, hIAP-3, hIAP3”: X-linked inhibitor of apoptosis
- TRAF: symbol qual_TRAF; KEGG hsa:7185; KEGG hsa:7186; KEGG hsa:7187; KEGG hsa:7188; KEGG hsa:7189; KEGG hsa:9618; GeneID 7185; GeneID 7186. Original Kegg Entry Description for “TRAF1, EBI6, MGC:10353”: TNF receptor-associated factor 1 Description for “TRAF2, MGC:45012, TRAP, TRAP3”: TNF receptor-associated factor 2 Description for “TRAF3, CAP-1, CD40bp, CRAF1, LAP1”: TNF receptor-associated factor 3 Description for “TRAF5, MGC:39780, RNF84”: TNF receptor-associated factor 5 Description for “TRAF6, MGC:3310, RNF85”: TNF receptor-associated factor 6 Description for “TRAF4, CART1, MLN62, RNF83”: TNF receptor-associated factor 4
- VEGFB: symbol qual_VEGFB; KEGG hsa:2277; KEGG hsa:5228; KEGG hsa:7422; KEGG hsa:7423; KEGG hsa:7424; GeneID 2277; GeneID 5228; GeneID 7422. Original Kegg Entry Description for “FIGF, VEGF-D, VEGFD”: c-fos induced growth factor (vascular endothelial growth factor D) Description for “PGF, D12S1900, PGFL, PLGF, PlGF-2, SHGC-10760”: placental growth factor Description for “VEGFA, MGC70609, MVCD1, VEGF, VPF”: vascular endothelial growth factor A Description for “VEGFB, VEGFL, VRF”: vascular endothelial growth factor B Description for “VEGFC, Flt4-L, VRP”: vascular endothelial growth factor C
- PDGFB: symbol qual_PDGFB; KEGG hsa:5155; GeneID 5155; OMIM:190040; Ensembl ENSG00000100311; UniProt P01127 PDGFB; UniProt G3XAG8 PDGFB; UniProt Q15354 PDGFB; hgnc HGNC:8800. Original Kegg Entry Description for “PDGFB, FLJ12858, PDGF2, SIS, SSV, c-sis”: platelet-derived growth factor beta polypeptide
- SLC2A1: symbol qual_SLC2A1; KEGG hsa:6513; GeneID 6513; OMIM:138140; Ensembl ENSG00000117394; UniProt P11166 SLC2A1; UniProt Q59GX2; hgnc HGNC:11005. Original Kegg Entry Description for “SLC2A1, DYT17, DYT18, GLUT, GLUT1, GLUT1DS, MGC141895, MGC141896, PED”: solute carrier family 2 (facilitated glucose transporter), member 1
- DAPK: symbol qual_DAPK; KEGG hsa:1612; KEGG hsa:1613; KEGG hsa:23604; GeneID 1612; GeneID 1613; GeneID 23604; OMIM:600831; OMIM:603289. Original Kegg Entry Description for “DAPK1, DAPK, DKFZp781I035”: death-associated protein kinase 1 (EC:2.7.11.1) Description for “DAPK3, FLJ36473, ZIP, ZIPK”: death-associated protein kinase 3 (EC:2.7.11.1) Description for “DAPK2, DRP-1, DRP1, MGC119312”: death-associated protein kinase 2 (EC:2.7.11.1)
- CDK4: symbol qual_CDK4; KEGG hsa:1019; GeneID 1019; OMIM:123829; Ensembl ENSG00000135446; UniProt P11802 CDK4; hgnc HGNC:1773; EC 2.7.11.22. Original Kegg Entry Description for “CDK4, CMM3, MGC14458, PSK-J3”: cyclin-dependent kinase 4
- ETS1: symbol qual_ETS1; KEGG hsa:2113; GeneID 2113; OMIM:164720; Ensembl ENSG00000134954; UniProt P14921 ETS1; UniProt Q6N087 ETS1; UniProt A8K725; UniProt B4DW78. Original Kegg Entry Description for “ETS1, ETS-1, EWSR2, FLJ10768”: v-ets erythroblastosis virus E26 oncogene homolog 1 (avian)
- MMP: symbol qual_MMP; KEGG hsa:4312; KEGG hsa:4313; KEGG hsa:4318; GeneID 4312; GeneID 4313; GeneID 4318; OMIM:120353; OMIM:120360. Original Kegg Entry Description for “MMP1, CLG, CLGN”: matrix metallopeptidase 1 (interstitial collagenase) (EC:3.4.24.7) Description for “MMP2, CLG4, CLG4A, MMP-II, MONA, TBE-1”: matrix metallopeptidase 2 (gelatinase A, 72kDa gelatinase, 72kDa type IV collagenase) Description for “MMP9, CLG4B, GELB, MANDP2, MMP-9”: matrix metallopeptidase 9 (gelatinase B, 92kDa gelatinase, 92kDa type IV collagenase)
- IL8: symbol qual_IL8; KEGG hsa:3576; GeneID 3576; OMIM:146930; Ensembl ENSG00000169429; UniProt P10145 CXCL8; hgnc HGNC:6025. Original Kegg Entry Description for “IL8, CXCL8, GCP-1, GCP1, LECT, LUCT, LYNAP, MDNCF, MONAP, NAF, NAP-1, NAP1”: interleukin 8
- CSF2RA: symbol qual_CSF2RA; KEGG hsa:1438; GeneID 1438; OMIM:306250; OMIM:425000; Ensembl ENSG00000198223; UniProt P15509 CSF2RA; UniProt A7J003 CSF2RA; UniProt B4DW68 CSF2RA. Original Kegg Entry Description for “CSF2RA, CD116, CDw116, CSF2R, CSF2RAX, CSF2RAY, CSF2RX, CSF2RY, GM-CSF-R-alpha, GMCSFR, GMR, MGC3848, MGC4838”: colony stimulating factor 2 receptor, alpha, low-affinity (granulocyte-macrophage)
- CSF3R: symbol qual_CSF3R; KEGG hsa:1441; GeneID 1441; OMIM:138971; Ensembl ENSG00000119535; UniProt Q99062 CSF3R; hgnc HGNC:2439. Original Kegg Entry Description for “CSF3R, CD114, GCSFR”: colony stimulating factor 3 receptor (granulocyte)
- CSF1R: symbol qual_CSF1R; KEGG hsa:1436; GeneID 1436; OMIM:164770; Ensembl ENSG00000182578; UniProt P07333 CSF1R; hgnc HGNC:2433; EC 2.7.10.1. Original Kegg Entry Description for “CSF1R, C-FMS, CD115, CSFR, FIM2, FMS”: colony stimulating factor 1 receptor (EC:2.7.10.1)
- IL6: symbol qual_IL6; KEGG hsa:3569; GeneID 3569; OMIM:147620; Ensembl ENSG00000136244; UniProt P05231 IL6; UniProt B4DVM1; UniProt Q75MH2; hgnc HGNC:6018. Original Kegg Entry Description for “IL6, BSF2, HGF, HSF, IFNB2, IL-6”: interleukin 6 (interferon, beta 2)
- PPARD: symbol qual_PPARD; KEGG hsa:5467; GeneID 5467; OMIM:600409; Ensembl ENSG00000112033; UniProt Q03181 PPARD; UniProt B7Z3W1 PPARD; UniProt B4E3V3 PPARD; UniProt E9PE18 PPARD. Original Kegg Entry Description for “PPARD, FAAR, MGC3931, NR1C2, NUC1, NUCI, NUCII, PPARB”: peroxisome proliferator-activated receptor delta
- FOXO1: symbol qual_FOXO1; KEGG hsa:2308; GeneID 2308; OMIM:136533; Ensembl ENSG00000150907; UniProt Q12778 FOXO1; hgnc HGNC:3819. Original Kegg Entry Description for “FOXO1, FKH1, FKHR, FOXO1A”: forkhead box O1
- NKX3-1: symbol qual_NKX31; KEGG hsa:4824; GeneID 4824; OMIM:602041; Ensembl ENSG00000167034; UniProt Q99801 NKX3-1; hgnc HGNC:7838. Original Kegg Entry Description for “NKX3-1, BAPX2, NKX3, NKX3.1, NKX3A”: NK3 homeobox 1
- MAPK: symbol qual_MAPK_1; KEGG hsa:5594; KEGG hsa:5595; GeneID 5594; GeneID 5595; OMIM:176948; OMIM:601795; Ensembl ENSG00000100030; Ensembl ENSG00000102882. Original Kegg Entry Description for “MAPK1, ERK, ERK2, ERT1, MAPK2, P42MAPK, PRKM1, PRKM2, p38, p40, p41, p41mapk”: mitogen-activated protein kinase 1 Description for “MAPK3, ERK-1, ERK1, ERT2, HS44KDAP, HUMKER1A, MGC20180, P44ERK1, P44MAPK, PRKM3, p44-ERK1, p44-MAPK”: mitogen-activated protein kinase 3
- AKT: symbol qual_AKT; KEGG hsa:10000; KEGG hsa:207; KEGG hsa:208; GeneID 10000; GeneID 207; GeneID 208; OMIM:611223; OMIM:164730. Original Kegg Entry Description for “AKT3, DKFZp434N0250, PKB-GAMMA, PKBG, PRKBG, RAC-PK-gamma, RAC-gamma, STK-2”: v-akt murine thymoma viral oncogene homolog 3 (protein kinase B, gamma) (EC:2.7.11.1) Description for “AKT1, AKT, MGC99656, PKB, PKB-ALPHA, PRKBA, RAC, RAC-ALPHA”: v-akt murine thymoma viral oncogene homolog 1 Description for “AKT2, PKBB, PKBBETA, PRKBB, RAC-BETA”: v-akt murine thymoma viral oncogene homolog 2
- GLI: symbol qual_GLI; KEGG hsa:2735; KEGG hsa:2736; KEGG hsa:2737; GeneID 2735; GeneID 2736; GeneID 2737; OMIM:165220; OMIM:165230. Original Kegg Entry Description for “GLI1, GLI”: GLI family zinc finger 1 Description for “GLI2, HPE9, THP1, THP2”: GLI family zinc finger 2 Description for “GLI3, ACLS, GCPS, GLI3-190, GLI3FL, PAP-A, PAPA, PAPA1, PAPB, PHS, PPDIV”: GLI family zinc finger 3
- FASLG: symbol qual_FASLG; KEGG hsa:356; GeneID 356; OMIM:134638; Ensembl ENSG00000117560; UniProt P48023 FASLG; UniProt Q53ZZ1; hgnc HGNC:11936. Original Kegg Entry Description for “FASLG, APT1LG1, CD178, CD95-L, CD95L, FASL, TNFSF6”: Fas ligand (TNF superfamily, member 6)
- Colorectal cancer: symbol qual_Colorectal_cancer; KEGG hsa05210. Original Kegg Entry Colorectal cancer - Homo sapiens (human)
- Pancreatic cancer: symbol qual_Pancreatic_cancer; KEGG hsa05212. Original Kegg Entry Pancreatic cancer - Homo sapiens (human)
- Glioma: symbol qual_Glioma; KEGG hsa05214. Original Kegg Entry Glioma - Homo sapiens (human)
- Thyroid cancer: symbol qual_Thyroid_cancer; KEGG hsa05216. Original Kegg Entry Thyroid cancer - Homo sapiens (human)
- Acute myeloid leukemia: symbol qual_Acute_myeloid_leukemia; KEGG hsa05221. Original Kegg Entry Acute myeloid leukemia - Homo sapiens (human)
- Chronic myeloid leukemia: symbol qual_Chronic_myeloid_leukemia; KEGG hsa05220. Original Kegg Entry Chronic myeloid leukemia - Homo sapiens (human)
- Basal cell carcinoma: symbol qual_Basal_cell_carcinoma; KEGG hsa05217. Original Kegg Entry Basal cell carcinoma - Homo sapiens (human)
- Melanoma: symbol qual_Melanoma; KEGG hsa05218. Original Kegg Entry Melanoma - Homo sapiens (human)
- Renal cell carcinoma: symbol qual_Renal_cell_carcinoma; KEGG hsa05211. Original Kegg Entry Renal cell carcinoma - Homo sapiens (human)
- Bladder cancer: symbol qual_Bladder_cancer; KEGG hsa05219. Original Kegg Entry Bladder cancer - Homo sapiens (human)
- Prostate cancer: symbol qual_Prostate_cancer; KEGG hsa05215. Original Kegg Entry Prostate cancer - Homo sapiens (human)
- Endometrial cancer: symbol qual_Endometrial_cancer; KEGG hsa05213. Original Kegg Entry Endometrial cancer - Homo sapiens (human)
- Small cell lung cancer: symbol qual_Small_cell_lung_cancer; KEGG hsa05222. Original Kegg Entry Small cell lung cancer - Homo sapiens (human)
- Non-small cell lung cancer: symbol qual_Nonsmall_cell_lung_cancer; KEGG hsa05223. Original Kegg Entry Non-small cell lung cancer - Homo sapiens (human)
- KITLG: symbol qual_KITLG; KEGG hsa:4254; GeneID 4254; OMIM:184745; Ensembl ENSG00000049130; UniProt P21583 KITLG; hgnc HGNC:6343. Original Kegg Entry Description for “KITLG, DKFZp686F2250, FPH2, KL-1, Kitl, MGF, SCF, SF, SHEP7, kit-ligand”: KIT ligand
- FLT3LG: symbol qual_FLT3LG; KEGG hsa:2323; GeneID 2323; OMIM:600007; Ensembl ENSG00000090554; UniProt P49771 FLT3LG; UniProt B7ZLY4; hgnc HGNC:3766. Original Kegg Entry Description for “FLT3LG, FL, FLT3L”: fms-related tyrosine kinase 3 ligand
- FGF: symbol qual_FGF; KEGG hsa:2246; KEGG hsa:2247; KEGG hsa:2248; KEGG hsa:2249; KEGG hsa:2250; KEGG hsa:2251; KEGG hsa:2252; KEGG hsa:2253. Original Kegg Entry Description for “FGF1, AFGF, ECGF, ECGF-beta, ECGFA, ECGFB, FGF-alpha, FGFA, GLIO703, HBGF1”: fibroblast growth factor 1 (acidic) Description for “FGF2, BFGF, FGFB, HBGF-2”: fibroblast growth factor 2 (basic) Description for “FGF3, HBGF-3, INT2”: fibroblast growth factor 3 Description for “FGF4, HBGF-4, HST, HST-1, HSTF1, K-FGF, KFGF”: fibroblast growth factor 4 Description for “FGF5, HBGF-5, Smag-82”: fibroblast growth factor 5 Description for “FGF6, HBGF-6, HST2”: fibroblast growth factor 6 Description for “FGF7, HBGF-7, KGF”: fibroblast growth factor 7 Description for “F
- Testosterone: symbol qual_Testosterone; KEGG C00535; CHEBI:17347. Original Kegg Entry 17beta-Hydroxy-4-androsten-3-one All given names: Testosterone 17beta-Hydroxy-4-androsten-3-one Formula: C19H28O2
- Androstanolone: symbol qual_Androstanolone; KEGG C03917; CHEBI:16330. Original Kegg Entry 17beta-Hydroxy-5alpha-androstan-3-one All given names: Dihydrotestosterone 17beta-Hydroxyandrostan-3-one Androstanolone 17beta-Hydroxy-5alpha-androstan-3-one Formula: C19H30O2
- undefined: symbol qual_undefined; KEGG hsa:367; KEGG hsa:3320; KEGG hsa:3326; KEGG hsa:7184. Original Kegg Entry This species is a group, consisting of 2 components: AR HSP90

Logical rules
- undefined: 
   inputs: undefined (activates)
- DCC: 
   inputs: CASP3 (activates)
- FZD: 
   inputs: WNT (activates)
- DVL: 
   inputs: FZD (activates)
- undefined: 
   inputs: COL4A4 (activates)
- PTK2: 
   inputs: undefined (activates)
- PIK3: 
   inputs: PTK2 (activates)
- PIK3: 
   inputs: undefined (activates)
- STAT5: 
   inputs: BCR (activates)
- GRB2: 
   inputs: BCR (activates)
- EGFR: 
   inputs: TGFA (activates)
- PDGFR: 
   inputs: PDGF (activates)
- IGF1R: 
   inputs: IGF1 (activates)
- MET: 
   inputs: HGF (activates)
- PIK3: 
   inputs: EGFR (activates)
- JAK1: 
   inputs: EGFR (activates)
- PIK3: 
   inputs: ERBB2 (activates)
- JAK1: 
   inputs: ERBB2 (activates)
- PLCG: 
   inputs: EGFR (activates)
- PLCG: 
   inputs: PDGFR (activates)
- GRB2: 
   inputs: PDGFR (activates)
- PIK3: 
   inputs: PDGFR (activates)
- PLCG: 
   inputs: IGF1R (activates)
- GRB2: 
   inputs: IGF1R (activates)
- PIK3: 
   inputs: IGF1R (activates)
- PIK3: 
   inputs: KIT (activates)
- GRB2: 
   inputs: KIT (activates)
- PIK3: 
   inputs: FLT3 (activates)
- GRB2: 
   inputs: FLT3 (activates)
- GRB2: 
   inputs: MET (activates)
- GRB2: 
   inputs: FGFR (activates)
- SOS: 
   inputs: GRB2 (activates)
- NRAS: 
   inputs: SOS (activates)
- BRAF: 
   inputs: NRAS (activates)
- PIK3: 
   inputs: NRAS (activates)
- RASSF1: 
   inputs: NRAS (activates)
- BRAF: 
   inputs: PRKC (activates)
- RALGDS: 
   inputs: NRAS (activates)
- RAL: 
   inputs: RALGDS (activates)
- RALBP1: 
   inputs: RAL (activates)
- PLD1: 
   inputs: RAL (activates)
- RAC2: 
   inputs: RALGDS (activates)
- SKP2: 
   inputs: CKS1B (activates)
- FAS: 
   inputs: FASLG (activates)
- FADD: 
   inputs: FAS (activates)
- CASP8: 
   inputs: FADD (activates)
- BID: 
   inputs: CASP8 (activates)
- CASP9: 
   inputs: CYCS (activates)
- undefined: 
   inputs: TGFB (activates)
- GSK3B: 
   inputs: DVL (inhibits)
- SPI1: 
   inputs: PML (inhibits)
- SPI1: 
   inputs: RUNX1 (qual_RUNX1_1) (inhibits)
- CEBPA: 
   inputs: RUNX1 (qual_RUNX1_1) (inhibits)
- PIAS: 
   inputs: undefined (inhibits)
- undefined: 
   inputs: CDKN2B (inhibits)
- TP53: 
   inputs: MDM2 (inhibits)
- CYCS: 
   inputs: BCL2 (inhibits)
- PTCH1: 
   inputs: SHH (inhibits)
- SMO: 
   inputs: PTCH1 (inhibits)
- GSK3B: 
   inputs: AKT (inhibits)
- CASP9: 
   inputs: AKT (inhibits)
- BAD: 
   inputs: AKT (inhibits)
- FOXO1: 
   inputs: AKT (inhibits)
- CDKN1B: 
   inputs: AKT (inhibits)
- CDKN1A: 
   inputs: AKT (inhibits)
- undefined: 
   inputs: BCR (activates)
- IKBKG: 
   inputs: AKT (activates)
- NFKBIA: 
   inputs: IKBKG (activates)
- MTOR: 
   inputs: AKT (activates)
- MDM2: 
   inputs: AKT (activates)
- STAT3: 
   inputs: JAK1 (activates)
- STAT1: 
   inputs: JAK1 (activates)
- MAP2K: 
   inputs: BRAF (activates)
- MAPK (qual_MAPK_1): 
   inputs: MAP2K (activates)
- JUN: 
   inputs: MAPK (qual_MAPK_1) (activates)
- FOS: 
   inputs: MAPK (qual_MAPK_1) (activates)
- MYC: 
   inputs: MAPK (qual_MAPK_1) (activates)
- NRAS: 
   inputs: CCDC6 (regulates)
- NRAS: 
   inputs: NTRK1 (regulates)
- NRAS: 
   inputs: PRKC (regulates)
- TP53: 
   inputs: MDM2 (inhibits)
- BCL2L1: 
   inputs: BAD (inhibits)
- CDC42: 
   inputs: RALBP1 (inhibits)
- KLK3: 
   inputs: AR (activates)
- BIRC5: 
   inputs: TCF7 (activates)
- MYC: 
   inputs: TCF7 (activates)
- CCND1: 
   inputs: TCF7 (activates)
- PTGS2: 
   inputs: RELA (activates)
- NOS2: 
   inputs: RELA (activates)
- BCL2: 
   inputs: RELA (activates)
- XIAP: 
   inputs: RELA (activates)
- BCL2L1: 
   inputs: RELA (activates)
- TRAF: 
   inputs: RELA (activates)
- CCND1: 
   inputs: RELA (activates)
- BCL2L1: 
   inputs: STAT5 (activates)
- VEGFB: 
   inputs: STAT3 (activates)
- VEGFB: 
   inputs: STAT1 (activates)
- VEGFB: 
   inputs: JUN (activates)
- IL8: 
   inputs: JUN (activates)
- MMP: 
   inputs: JUN (activates)
- CCND1: 
   inputs: JUN (activates)
- CDK4: 
   inputs: JUN (activates)
- VEGFB: 
   inputs: FOS (activates)
- IL8: 
   inputs: FOS (activates)
- MMP: 
   inputs: FOS (activates)
- CCND1: 
   inputs: FOS (activates)
- CDK4: 
   inputs: FOS (activates)
- VEGFB: 
   inputs: MYC (activates)
- IL8: 
   inputs: MYC (activates)
- MMP: 
   inputs: MYC (activates)
- CCND1: 
   inputs: MYC (activates)
- CDK4: 
   inputs: MYC (activates)
- PPARD: 
   inputs: JUP (activates)
- MYC: 
   inputs: JUP (activates)
- CCND1: 
   inputs: JUP (activates)
- CDKN2B: 
   inputs: PIAS (activates)
- CKS1B: 
   inputs: undefined (activates)
- SLC2A1: 
   inputs: HIF1A (activates)
- VEGFB: 
   inputs: HIF1A (activates)
- PDGFB: 
   inputs: HIF1A (activates)
- TGFB: 
   inputs: HIF1A (activates)
- TGFA: 
   inputs: HIF1A (activates)
- BMP: 
   inputs: GLI (activates)
- GLI1: 
   inputs: GLI (activates)
- WNT: 
   inputs: GLI (activates)
- HHIP: 
   inputs: GLI (activates)
- PTCH: 
   inputs: GLI (activates)
- RB1: 
   inputs: undefined (activates)
- RB1: 
   inputs: undefined (activates)
- undefined: 
   inputs: SMO (activates)
- GLI: 
   inputs: undefined (regulates)
- RELA: 
   inputs: NFKBIA (regulates)
- TCF7: 
   inputs: JUP (regulates)
- SMAD4: 
   inputs: SMAD (regulates)
- ARNT: 
   inputs: HIF1A (regulates)
- EP300: 
   inputs: HIF1A (regulates)
- JUP: 
   inputs: RARA (activates)
- JUP: 
   inputs: PML (activates)
- JUP: 
   inputs: RUNX1 (qual_RUNX1_1) (activates)
- AKT: 
   inputs: Phosphatidylinositol-3,4,5-trisphosphate (activates)
- PRKC: 
   inputs: Diglyceride (activates)
- PRKC: 
   inputs: Ca2+ (activates)
- E2F: 
   inputs: RB1 (regulates)
- MAPK (qual_MAPK): 
   inputs: RAC2 (regulates)
- RXR: 
   inputs: PAX8 (regulates)
- undefined: 
   inputs: DCC (regulates)
- CASP3: 
   inputs: undefined (regulates)
- CTNNB1: 
   inputs: GSK3B (regulates)
- AKT: 
   inputs: NKX3-1 (regulates)
- STK4: 
   inputs: RASSF1 (regulates)
- CCND1: 
   inputs: RASSF1 (regulates)
- NRAS: 
   inputs: RASSF1 (regulates)
- MAPK (qual_MAPK_1): 
   inputs: DAPK (regulates)
- CSF3R: 
   inputs: SPI1 (regulates)
- CSF2RA: 
   inputs: SPI1 (regulates)
- CSF1R: 
   inputs: SPI1 (regulates)
- CSF3R: 
   inputs: CEBPA (regulates)
- IL6: 
   inputs: CEBPA (regulates)
- E2F: 
   inputs: CEBPA (regulates)
- MYC: 
   inputs: CEBPA (regulates)
- CSF3R: 
   inputs: CEBPA (regulates)
- IL6: 
   inputs: CEBPA (regulates)
- E2F: 
   inputs: CEBPA (regulates)
- MYC: 
   inputs: CEBPA (regulates)
- CSF1R: 
   inputs: RUNX1 (qual_RUNX1_2) (regulates)
- undefined: 
   inputs: CDKN2A (regulates)
- CDKN1A: 
   inputs: TP53 (regulates)
- MDM2: 
   inputs: CDKN2A (regulates)
- SMAD: 
   inputs: undefined (regulates)
- HIF1A: 
   inputs: undefined (regulates)
- HIF1A: 
   inputs: EGLN (regulates)
- CCNA1: 
   inputs: RARA (activates)
- CCNA1: 
   inputs: PML (activates)
- KIT: 
   inputs: KITLG (activates)
- FLT3: 
   inputs: FLT3LG (activates)
- FGFR: 
   inputs: FGF (activates)
- CDKN1B: 
   inputs: SKP2 (inhibits)
- undefined: 
   inputs: CDKN1B (inhibits)
- RASSF1: 
   inputs: RASSF5 (regulates)
- VEGFB: 
   inputs: ETS1 (activates)
- MMP: 
   inputs: ETS1 (activates)
- IL8: 
   inputs: ETS1 (activates)
- CCND1: 
   inputs: ETS1 (activates)
- CDK4: 
   inputs: ETS1 (activates)
- CYCS: 
   inputs: BID (regulates)
- BCL2: 
   inputs: BAX (regulates)
- undefined: 
   inputs: RUNX1 (qual_RUNX1) (activates)
- undefined: 
   inputs: MECOM (activates)
- AR: 
   inputs: Testosterone (activates)
- AR: 
   inputs: Androstanolone (activates)
- AR: 
   inputs: DHA (activates)
- undefined: 
   inputs: Tretin M (regulates)
- SHH: 
   inputs: Cholesterol (regulates)
- EGLN: 
   inputs: Fumarate (inhibits)
- CSF1R: 
   inputs: RUNX1 (qual_RUNX1_1) (regulates)
- Phosphatidate: 
   inputs: PLD1 (activates)
- Phosphatidylinositol-3,4,5-trisphosphate: 
   inputs: PTEN (regulates)
- EGFR: 
   inputs: EGF (activates)
- Phosphatidylinositol-3,4,5-trisphosphate: 
   inputs: PIK3 (activates)
- TCF7: 
   inputs: CTNNB1 (activates)
- undefined: 
   inputs: CDKN1A (inhibits)
- ETS1: 
   inputs: MAPK (qual_MAPK_1) (activates)
- Diglyceride: 
   inputs: PLCG (activates)
- Ca2+: 
   inputs: PLCG (activates)